A biochemical reaction

Equation
Sophoradiol + [Reduced NADPH---hemoprotein reductase] + Oxygen <=> Soyasapogenol B + [Oxidized NADPH---hemoprotein reductase] + H2O

Compounds
- H2O (C00001, H2O)
- Oxygen (C00007, O2)
- [Reduced NADPH---hemoprotein reductase] (C03024)
- [Oxidized NADPH---hemoprotein reductase] (C03161)
- Soyasapogenol B (C08980, C30H50O3)
- Sophoradiol (C19733, C30H50O2)

Substrate-product pairs
- Soyasapogenol B / Sophoradiol (RC00257)

Name of this reaction: sophoradiol,[reduced NADPH---hemoprotein reductase]:oxygen oxidoreductase (24-hydroxylating)
KEGG reaction R09605

Enzymes
- 1.14.99.44 diapolycopene oxygenase (EC 1.14.14.134)

Comment
- CYP93E1

Cross-references
- RHEA: 30998
